A KEGG BRITE hierarchy (part 4 of 11)

Ion channels
      D01372 Zopiclone (JP19/INN)
      D08690 Zolpidem (INN)
      D00706 Zolpidem tartrate (JP19/USP)
      D02624 Eszopiclone (JAN/USP/INN)
      D11149 Brexanolone (USAN/INN)
      D11793 Zuranolone (JAN/USAN/INN)
      D00697 Flumazenil (JAN/USP/INN)
      D00699 Butabarbital sodium (USP)
      D00713 Thiamylal sodium (JP19)
      D01278 Oxazolam (JP19/INN)
      D01279 Flutoprazepam (JAN/INN)
      D01286 Flutazolam (JAN/INN)
      D01564 Rilmazafone hydrochloride hydrate (JP19)
      D01758 Haloxazolam (JP19/INN)
      D02283 Iomazenil (123I) (JAN/INN)
      D02594 Abecarnil (INN)
      D02616 Pagoclone (USAN/INN)
      D02617 Ocinaplon (USAN/INN)
      D02640 Indiplon (USAN/INN)
      D02833 Alpidem (USAN/INN)
      D03155 Bretazenil (USAN/INN)
      D03180 Butabarbital (USP)
      D03737 Dextofisopam (USAN/INN)
      D04282 Gaboxadol (USAN/INN)
      D04721 Levotofisopam (USAN/INN)
      D05346 Panadiplon (USAN/INN)
      D05378 Pazinaclone (USAN/INN)
      D05980 Suritozole (USAN/INN)
      D06106 Thiamylal
      D07784 Delorazepam (INN)
      D08481 Rilmazafone (INN)
      D08507 Sarmazenil (INN)
      D08840 Adipiplon (USAN)
      D12146 Darigabat (USAN)
      D12449 Cipepofol (USAN/INN)
      D13321 Refisolone (USAN/INN)
    GABRA1 [HSA:2554] [KO:K05175]
      D04985 Methohexital (USP/INN)
      D00712 Methohexital sodium (USP)
      D00548 Etomidate (USP/INN)
      D05621 Progabide (USAN/INN)
      D01150 Methyprylon (JAN/INN)
      D00530 Zaleplon (JAN/USP/INN)
      D07330 Clomethiazole (INN)
      D07725 Clomethiazole edisilate
    GABRA5 [HSA:2558] [KO:K05175]
      D12382 Alogabat (USAN)
  Glycine
    GLRA1 [HSA:2741] [KO:K05193]
      D10470 Strychnine nitrate
  Glutamate (ionotropic), non-NMDA
    GRIA [HSA:2890 2891 2892 2893] [KO:K05197 K05198 K05199 K05200]
      D00537 Topiramate (JAN/USP/INN)
      D08964 Perampanel (JAN/USAN)
      D10780 Perampanel hydrate (JAN)
      D00775 Riluzole (JAN/USP/INN)
      D11414 Troriluzole (USAN)
      D11415 Troriluzole hydrochloride (USAN)
      D02696 Talampanel (INN)
      D04131 Farampator (USAN/INN)
      D06656 Tezampanel (USAN)
      D09035 Zonampanel (INN/USAN)
      D09931 Mibampator (USAN/INN)
      D10107 Dasolampanel (USAN/INN)
      D10108 Dasolampanel etibutil (USAN)
      D10109 Dasolampanel etibutil tosylate (USAN)
      D12239 Pesampator (USAN)
      D13050 Osavampator (USAN/INN)
    GRIK [HSA:2897 2898 2899 2900 2901] [KO:K05201 K05202 K05203 K05204 K05205]
      D00537 Topiramate (JAN/USP/INN)
      D00775 Riluzole (JAN/USP/INN)
      D11414 Troriluzole (USAN)
      D11415 Troriluzole hydrochloride (USAN)
      D06656 Tezampanel (USAN)
      D10107 Dasolampanel (USAN/INN)
      D10108 Dasolampanel etibutil (USAN)
      D10109 Dasolampanel etibutil tosylate (USAN)
  Glutamate (ionotropic), NMDA
    GRIN (NMDAR) [HSA:2902 2903 2904 2905 2906 116443 116444] [KO:K05208 K05209 K05210 K05211 K05212 K05213 K05214]
      D00774 Orphenadrine citrate (USP)
      D00536 Felbamate (USPINN)
      D02599 Orphenadrine hydrochloride
      D08305 Orphenadrine (INN)
      D12788 Dalzanemdor (USAN/INN)
    GRIN (NMDAR) [HSA:2902 2903 2904 2905 2906] [KO:K05208 K05209 K05210 K05211 K05212]
      D08098 Ketamine (INN)
      D00711 Ketamine hydrochloride (JP19/USP)
      D07283 Esketamine (USAN/INN)
      D10627 Esketamine hydrochloride (JAN/USAN)
      D07441 Amantadine (INN)
      D00777 Amantadine hydrochloride (JP19/USP)
      D07306 Budipine (INN)
      D07589 Budipine hydrochloride
      D08174 Memantine (INN)
      D04905 Memantine hydrochloride (JAN/USP)
      D07058 Acamprosate (INN)
      D02780 Acamprosate calcium (JAN/USAN)
      D08195 Methadone (BAN)
      D02102 Methadone hydrochloride (JAN/USP)
      D08121 Levomethadone (INN)
      D08122 Levomethadone hydrochloride
      D00775 Riluzole (JAN/USP/INN)
      D11414 Troriluzole (USAN)
      D11415 Troriluzole hydrochloride (USAN)
      D03742 Dextromethorphan (USP)
      D00848 Dextromethorphan hydrobromide (USP)
      D03744 Dextromethorphan polistirex (USAN)
      D02410 Selfotel (USAN/INN)
      D02973 Aptiganel hydrochloride (USAN)
      D03679 Delucemine hydrochloride (USAN)
      D03746 Dextrorphan hydrochloride (USAN)
      D03878 Dizocilpine maleate (USAN)
      D04308 Gavestinel (USAN/INN)
      D04728 Licostinel (USAN/INN)
      D05447 Perzinfotel (USAN/INN)
      D05453 Phencyclidine hydrochloride (USAN)
      D05714 Remacemide hydrochloride (USAN)
      D06146 Tiletamine hydrochloride (USP)
      D08596 Tiletamine (INN)
      D09917 Latrepirdine (USAN/INN)
      D09918 Latrepirdine dihydrochloride (USAN)
      D11299 Apimostinel (USAN)
      D12214 Esmethadone (USAN)
      D12215 Esmethadone hydrochloride (USAN)
      D12553 Nevadistinel (USAN)
      D12554 Risevistinel (USAN)
      D12702 Tenocyclidine (INN)
    GRIN2B (NMDAR2B) [HSA:2904] [KO:K05210]
      D03100 Besonprodil (USAN)
      D05145 Neramexane mesylate (USAN)
      D06204 Traxoprodil mesylate (USAN)
      D11340 Rislenemdaz (USAN)
      D12787 Onfasprodil (USAN/INN)
      D13319 Radiprodil (USAN/INN)
  Epithelial sodium channel (SCNN)
    SCNN1 [HSA:6337 6338 6339 6340] [KO:K04824 K04825 K04826 K04827]
      D12346 Idrevloride (USAN)
    SCNN1 [HSA:6337 6338 6340] [KO:K04824 K04825 K04827]
      D07447 Amiloride (INN)
      D00649 Amiloride hydrochloride (USP)
      D00386 Triamterene (JP19/USP/INN)
  ATP-gated cation channel (P2X)
    P2RX3 [HSA:5024] [KO:K05217]
      D11349 Gefapixant (USAN/INN)
      D11693 Gefapixant citrate (JAN/USAN)
      D12323 Eliapixant (USAN/INN)
      D12355 Sivopixant (JAN/INN)
      D12785 Camlipixant (JAN/USAN/INN)
    P2RX7 [HSA:5027] [KO:K05220]
      D10799 Brilliant blue G (JAN)
Voltage-gated ion channels
  Sodium channels
    SCN1A [HSA:6323] [KO:K04833]
      D08458 Quinidine (BAN)
      D00642 Quinidine gluconate (USP)
      D00643 Quinidine polygalacturonate
      D02272 Quinidine sulfate (USP)
      D08459 Quinidine phenylethylbarbiturate
      D08421 Procainamide (INN)
      D00477 Procainamide hydrochloride (JP19/USP)
      D00303 Disopyramide (JP19/USAN/INN)
      D00637 Disopyramide phosphate (JAN/USP)
      D01041 Sparteine (INN)
      D02239 Sparteine sulfate (JAN/USAN)
      D00199 Ajmaline (JP19)
      D04774 Lorajmine hydrochloride (USAN)
      D00358 Lidocaine (JP19/USP/INN)
      D02086 Lidocaine hydrochloride (JAN/USP)
      D08127 Lidocaine hydrochloride monohydrate
      D08215 Mexiletine (INN)
      D00639 Mexiletine hydrochloride (JP19/USP)
      D06172 Tocainide (USAN/INN)
      D02088 Tocainide hydrochloride (USP)
      D02969 Aprindine (USAN/INN)
      D01326 Aprindine hydrochloride (JP19/USAN)
      D08435 Propafenone (INN)
      D00640 Propafenone hydrochloride (JP19/USP)
      D07962 Flecainide (INN)
      D00638 Flecainide acetate (JP19/USP)
      D07894 Encainide (INN)
      D03991 Encainide hydrochloride (USAN)
      D02910 Amiodarone (USAN/INN)
      D00636 Amiodarone hydrochloride (JP19/USP)
      D03492 Cifenline (USAN)
      D01455 Cifenline succinate (USAN)
      D00551 Tetracaine (USP/INN)
      D00741 Tetracaine hydrochloride (JP19/USP)
      D00552 Benzocaine (USP/INN)
      D00733 Dibucaine (USP)
      D02220 Dibucaine hydrochloride (JP19/USP)
      D08422 Procaine (INN)
      D00740 Procaine hydrochloride (JP19/USP)
      D01152 Oxethazaine (JP19/USAN)
      D08311 Oxetacaine hydrochloride
      D08407 Pramocaine (INN)
      D00739 Pramoxine hydrochloride (USP)
      D02456 Aminobenzoic acid (USP)
      D02906 Aminobenzoate potassium (USP)
      D02907 Aminobenzoate sodium (USP)
      D08319 Oxybuprocaine (INN)
      D01768 Benoxinate hydrochloride (USP)
      D07678 Chloroprocaine (INN)
      D00732 Chloroprocaine hydrochloride (USP)
      D07552 Bupivacaine (USAN/INN)
      D01450 Bupivacaine hydrochloride (USP)
      D08181 Mepivacaine (INN)
      D00738 Mepivacaine hydrochloride (JP19/USP)
      D00553 Prilocaine (USP/INN)
      D01243 Prilocaine hydrochloride (USP)
      D04095 Etidocaine (USAN/INN)
      D00737 Etidocaine hydrochloride
      D07468 Articaine (INN)
      D02991 Articaine hydrochloride (JAN/USP)
      D08490 Ropivacaine (INN)
      D04048 Ropivacaine hydrochloride (USP)
      D08116 Levobupivacaine (INN)
      D01287 Levobupivacaine hydrochloride (JAN/USAN)
      D00110 Cocaine (USP)
      D02182 Cocaine hydrochloride (JP19/USP)
      D00512 Phenytoin (JP19/USP/INN)
      D02103 Phenytoin sodium (USP)
      D00375 Mephenytoin (USP/INN)
      D07993 Fosphenytoin (INN)
      D02096 Fosphenytoin sodium (USP)
      D07595 Fosphenytoin sodium hydrate (JAN)
      D00252 Carbamazepine (JP19/USP/INN)
      D00533 Oxcarbazepine (JAN/USP/INN)
      D05775 Rufinamide (JAN/USP/INN)
      D09215 Eslicarbazepine (USAN/INN)
      D09612 Eslicarbazepine acetate (USAN)
      D00354 Lamotrigine (JAN/USP/INN)
      D00537 Topiramate (JAN/USP/INN)
      D00538 Zonisamide (JP19/USP/INN)
      D11150 Cenobamate (JAN/USAN/INN)
      D08448 Proxymetacaine (INN)
      D02098 Proparacaine hydrochloride (USP)
      D01519 Ethyl piperidinoacetylaminobenzoate (JAN)
      D01554 Pilsicainide hydrochloride hydrate (JP19)
      D01785 Pirmenol hydrochloride hydrate (JAN)
      D01967 p-Butylaminobenzoyldiethylaminoethyl hydrochloride (USAN)
      D02762 Actisomide (USAN/INN)
      D04521 Indecainide hydrochloride (USAN)
      D05708 Recainam hydrochloride (USAN)
      D05709 Recainam tosylate (USAN)
      D06203 Transcainide (USAN/INN)
      D06517 Pirmenol hydrochloride (USAN)
      D08377 Pilsicainide (INN)
      D08394 Pirmenol (INN)
      D09833 Levosemotiadil fumarate (JAN)
      D11155 Eleclazine (USAN/INN)
      D12616 Bliretrigine (JAN/INN)
    SCN2A [HSA:6326] [KO:K04834]
      D08458 Quinidine (BAN)
      D00642 Quinidine gluconate (USP)
      D00643 Quinidine polygalacturonate
      D02272 Quinidine sulfate (USP)
      D08459 Quinidine phenylethylbarbiturate
      D08421 Procainamide (INN)
      D00477 Procainamide hydrochloride (JP19/USP)
      D00303 Disopyramide (JP19/USAN/INN)
      D00637 Disopyramide phosphate (JAN/USP)
      D01041 Sparteine (INN)
      D02239 Sparteine sulfate (JAN/USAN)
      D00199 Ajmaline (JP19)
      D04774 Lorajmine hydrochloride (USAN)
      D00358 Lidocaine (JP19/USP/INN)
      D02086 Lidocaine hydrochloride (JAN/USP)
      D08127 Lidocaine hydrochloride monohydrate
      D08215 Mexiletine (INN)
      D00639 Mexiletine hydrochloride (JP19/USP)
      D06172 Tocainide (USAN/INN)
      D02088 Tocainide hydrochloride (USP)
      D02969 Aprindine (USAN/INN)
      D01326 Aprindine hydrochloride (JP19/USAN)
      D08435 Propafenone (INN)
      D00640 Propafenone hydrochloride (JP19/USP)
      D07962 Flecainide (INN)
      D00638 Flecainide acetate (JP19/USP)
      D07894 Encainide (INN)
      D03991 Encainide hydrochloride (USAN)
      D02910 Amiodarone (USAN/INN)
      D00636 Amiodarone hydrochloride (JP19/USP)
      D03492 Cifenline (USAN)
      D01455 Cifenline succinate (USAN)
      D00551 Tetracaine (USP/INN)
      D00741 Tetracaine hydrochloride (JP19/USP)
      D00552 Benzocaine (USP/INN)
      D00733 Dibucaine (USP)
      D02220 Dibucaine hydrochloride (JP19/USP)
      D08422 Procaine (INN)
      D00740 Procaine hydrochloride (JP19/USP)
      D01152 Oxethazaine (JP19/USAN)
      D08311 Oxetacaine hydrochloride
      D08407 Pramocaine (INN)
      D00739 Pramoxine hydrochloride (USP)
      D02456 Aminobenzoic acid (USP)
      D02906 Aminobenzoate potassium (USP)
      D02907 Aminobenzoate sodium (USP)
      D08319 Oxybuprocaine (INN)
      D01768 Benoxinate hydrochloride (USP)
      D07678 Chloroprocaine (INN)
      D00732 Chloroprocaine hydrochloride (USP)
      D07552 Bupivacaine (USAN/INN)
      D01450 Bupivacaine hydrochloride (USP)
      D08181 Mepivacaine (INN)
      D00738 Mepivacaine hydrochloride (JP19/USP)
      D00553 Prilocaine (USP/INN)
      D01243 Prilocaine hydrochloride (USP)
      D04095 Etidocaine (USAN/INN)
      D00737 Etidocaine hydrochloride
      D07468 Articaine (INN)
      D02991 Articaine hydrochloride (JAN/USP)
      D08490 Ropivacaine (INN)
      D04048 Ropivacaine hydrochloride (USP)
      D08116 Levobupivacaine (INN)
      D01287 Levobupivacaine hydrochloride (JAN/USAN)
      D00110 Cocaine (USP)
      D02182 Cocaine hydrochloride (JP19/USP)
      D00512 Phenytoin (JP19/USP/INN)
      D02103 Phenytoin sodium (USP)
      D00375 Mephenytoin (USP/INN)
      D07993 Fosphenytoin (INN)
      D02096 Fosphenytoin sodium (USP)
      D07595 Fosphenytoin sodium hydrate (JAN)
      D00252 Carbamazepine (JP19/USP/INN)
      D00533 Oxcarbazepine (JAN/USP/INN)
      D05775 Rufinamide (JAN/USP/INN)
      D09215 Eslicarbazepine (USAN/INN)
      D09612 Eslicarbazepine acetate (USAN)
      D00354 Lamotrigine (JAN/USP/INN)
      D00537 Topiramate (JAN/USP/INN)
      D00538 Zonisamide (JP19/USP/INN)
      D11150 Cenobamate (JAN/USAN/INN)
      D08448 Proxymetacaine (INN)
      D02098 Proparacaine hydrochloride (USP)
      D01519 Ethyl piperidinoacetylaminobenzoate (JAN)
      D01554 Pilsicainide hydrochloride hydrate (JP19)
      D01785 Pirmenol hydrochloride hydrate (JAN)
      D01967 p-Butylaminobenzoyldiethylaminoethyl hydrochloride (USAN)
      D02762 Actisomide (USAN/INN)
      D04521 Indecainide hydrochloride (USAN)
      D05708 Recainam hydrochloride (USAN)
      D05709 Recainam tosylate (USAN)
      D06203 Transcainide (USAN/INN)
      D06517 Pirmenol hydrochloride (USAN)
      D08377 Pilsicainide (INN)
      D08394 Pirmenol (INN)
      D09833 Levosemotiadil fumarate (JAN)
      D11155 Eleclazine (USAN/INN)
      D12616 Bliretrigine (JAN/INN)
    SCN3A [HSA:6328] [KO:K04836]
      D08458 Quinidine (BAN)
      D00642 Quinidine gluconate (USP)
      D00643 Quinidine polygalacturonate
      D02272 Quinidine sulfate (USP)
      D08459 Quinidine phenylethylbarbiturate
      D08421 Procainamide (INN)
      D00477 Procainamide hydrochloride (JP19/USP)
      D00303 Disopyramide (JP19/USAN/INN)
      D00637 Disopyramide phosphate (JAN/USP)
      D01041 Sparteine (INN)
      D02239 Sparteine sulfate (JAN/USAN)
      D00199 Ajmaline (JP19)
      D04774 Lorajmine hydrochloride (USAN)
      D00358 Lidocaine (JP19/USP/INN)
      D02086 Lidocaine hydrochloride (JAN/USP)
      D08127 Lidocaine hydrochloride monohydrate
      D08215 Mexiletine (INN)
      D00639 Mexiletine hydrochloride (JP19/USP)
      D06172 Tocainide (USAN/INN)
      D02088 Tocainide hydrochloride (USP)
      D02969 Aprindine (USAN/INN)
      D01326 Aprindine hydrochloride (JP19/USAN)
      D08435 Propafenone (INN)
      D00640 Propafenone hydrochloride (JP19/USP)
      D07962 Flecainide (INN)
      D00638 Flecainide acetate (JP19/USP)
      D07894 Encainide (INN)
      D03991 Encainide hydrochloride (USAN)
      D02910 Amiodarone (USAN/INN)
      D00636 Amiodarone hydrochloride (JP19/USP)
      D03492 Cifenline (USAN)
      D01455 Cifenline succinate (USAN)
      D00551 Tetracaine (USP/INN)
      D00741 Tetracaine hydrochloride (JP19/USP)
      D00552 Benzocaine (USP/INN)
      D00733 Dibucaine (USP)
      D02220 Dibucaine hydrochloride (JP19/USP)
      D08422 Procaine (INN)
      D00740 Procaine hydrochloride (JP19/USP)
      D01152 Oxethazaine (JP19/USAN)
      D08311 Oxetacaine hydrochloride
      D08407 Pramocaine (INN)
      D00739 Pramoxine hydrochloride (USP)
      D02456 Aminobenzoic acid (USP)
      D02906 Aminobenzoate potassium (USP)
      D02907 Aminobenzoate sodium (USP)
      D08319 Oxybuprocaine (INN)
      D01768 Benoxinate hydrochloride (USP)
      D07678 Chloroprocaine (INN)
      D00732 Chloroprocaine hydrochloride (USP)
      D07552 Bupivacaine (USAN/INN)
      D01450 Bupivacaine hydrochloride (USP)
      D08181 Mepivacaine (INN)
      D00738 Mepivacaine hydrochloride (JP19/USP)
      D00553 Prilocaine (USP/INN)
      D01243 Prilocaine hydrochloride (USP)
      D04095 Etidocaine (USAN/INN)
      D00737 Etidocaine hydrochloride
      D07468 Articaine (INN)
      D02991 Articaine hydrochloride (JAN/USP)
      D08490 Ropivacaine (INN)
      D04048 Ropivacaine hydrochloride (USP)
      D08116 Levobupivacaine (INN)
      D01287 Levobupivacaine hydrochloride (JAN/USAN)
      D00110 Cocaine (USP)
      D02182 Cocaine hydrochloride (JP19/USP)
      D00512 Phenytoin (JP19/USP/INN)
      D02103 Phenytoin sodium (USP)
      D00375 Mephenytoin (USP/INN)
      D07993 Fosphenytoin (INN)
      D02096 Fosphenytoin sodium (USP)
      D07595 Fosphenytoin sodium hydrate (JAN)
      D00252 Carbamazepine (JP19/USP/INN)
      D00533 Oxcarbazepine (JAN/USP/INN)
      D05775 Rufinamide (JAN/USP/INN)
      D09215 Eslicarbazepine (USAN/INN)
      D09612 Eslicarbazepine acetate (USAN)
      D00354 Lamotrigine (JAN/USP/INN)
      D00537 Topiramate (JAN/USP/INN)
      D00538 Zonisamide (JP19/USP/INN)
      D07299 Lacosamide (JAN/USAN/INN)
      D11150 Cenobamate (JAN/USAN/INN)
      D08448 Proxymetacaine (INN)
      D02098 Proparacaine hydrochloride (USP)
      D01519 Ethyl piperidinoacetylaminobenzoate (JAN)
      D01554 Pilsicainide hydrochloride hydrate (JP19)
      D01785 Pirmenol hydrochloride hydrate (JAN)
      D01967 p-Butylaminobenzoyldiethylaminoethyl hydrochloride (USAN)
      D02762 Actisomide (USAN/INN)
      D04521 Indecainide hydrochloride (USAN)
      D05708 Recainam hydrochloride (USAN)
      D05709 Recainam tosylate (USAN)
      D06203 Transcainide (USAN/INN)
      D06517 Pirmenol hydrochloride (USAN)
      D08377 Pilsicainide (INN)
      D08394 Pirmenol (INN)
      D09833 Levosemotiadil fumarate (JAN)
      D11155 Eleclazine (USAN/INN)
      D12616 Bliretrigine (JAN/INN)
    SCN4A [HSA:6329] [KO:K04837]
      D08458 Quinidine (BAN)
      D00642 Quinidine gluconate (USP)
      D00643 Quinidine polygalacturonate
      D02272 Quinidine sulfate (USP)
      D08459 Quinidine phenylethylbarbiturate
      D08421 Procainamide (INN)
      D00477 Procainamide hydrochloride (JP19/USP)
      D00303 Disopyramide (JP19/USAN/INN)
      D00637 Disopyramide phosphate (JAN/USP)
      D01041 Sparteine (INN)
      D02239 Sparteine sulfate (JAN/USAN)
      D00199 Ajmaline (JP19)
      D04774 Lorajmine hydrochloride (USAN)
      D00358 Lidocaine (JP19/USP/INN)
      D02086 Lidocaine hydrochloride (JAN/USP)
      D08127 Lidocaine hydrochloride monohydrate
      D08215 Mexiletine (INN)
      D00639 Mexiletine hydrochloride (JP19/USP)
      D06172 Tocainide (USAN/INN)
      D02088 Tocainide hydrochloride (USP)
      D02969 Aprindine (USAN/INN)
      D01326 Aprindine hydrochloride (JP19/USAN)
      D08435 Propafenone (INN)
      D00640 Propafenone hydrochloride (JP19/USP)
      D07962 Flecainide (INN)
      D00638 Flecainide acetate (JP19/USP)
      D07894 Encainide (INN)
      D03991 Encainide hydrochloride (USAN)
      D02910 Amiodarone (USAN/INN)
      D00636 Amiodarone hydrochloride (JP19/USP)
      D03492 Cifenline (USAN)
      D01455 Cifenline succinate (USAN)
      D00551 Tetracaine (USP/INN)
      D00741 Tetracaine hydrochloride (JP19/USP)
      D00552 Benzocaine (USP/INN)
      D00733 Dibucaine (USP)
      D02220 Dibucaine hydrochloride (JP19/USP)
      D08422 Procaine (INN)
      D00740 Procaine hydrochloride (JP19/USP)
      D01152 Oxethazaine (JP19/USAN)
      D08311 Oxetacaine hydrochloride
      D08407 Pramocaine (INN)
      D00739 Pramoxine hydrochloride (USP)
      D02456 Aminobenzoic acid (USP)
      D02906 Aminobenzoate potassium (USP)
      D02907 Aminobenzoate sodium (USP)
      D08319 Oxybuprocaine (INN)
      D01768 Benoxinate hydrochloride (USP)
      D07678 Chloroprocaine (INN)
      D00732 Chloroprocaine hydrochloride (USP)
      D07552 Bupivacaine (USAN/INN)
      D01450 Bupivacaine hydrochloride (USP)
      D08181 Mepivacaine (INN)
      D00738 Mepivacaine hydrochloride (JP19/USP)
      D00553 Prilocaine (USP/INN)
      D01243 Prilocaine hydrochloride (USP)
      D04095 Etidocaine (USAN/INN)
      D00737 Etidocaine hydrochloride
      D07468 Articaine (INN)
      D02991 Articaine hydrochloride (JAN/USP)
      D08490 Ropivacaine (INN)
      D04048 Ropivacaine hydrochloride (USP)
      D08116 Levobupivacaine (INN)
      D01287 Levobupivacaine hydrochloride (JAN/USAN)
      D00110 Cocaine (USP)
      D02182 Cocaine hydrochloride (JP19/USP)
      D00512 Phenytoin (JP19/USP/INN)
      D02103 Phenytoin sodium (USP)
      D00375 Mephenytoin (USP/INN)
      D07993 Fosphenytoin (INN)
      D02096 Fosphenytoin sodium (USP)
      D07595 Fosphenytoin sodium hydrate (JAN)
      D00252 Carbamazepine (JP19/USP/INN)
      D00533 Oxcarbazepine (JAN/USP/INN)
      D05775 Rufinamide (JAN/USP/INN)
      D09215 Eslicarbazepine (USAN/INN)
      D09612 Eslicarbazepine acetate (USAN)
      D00354 Lamotrigine (JAN/USP/INN)
      D00537 Topiramate (JAN/USP/INN)
      D00538 Zonisamide (JP19/USP/INN)
      D11150 Cenobamate (JAN/USAN/INN)
      D08448 Proxymetacaine (INN)
      D02098 Proparacaine hydrochloride (USP)
      D01519 Ethyl piperidinoacetylaminobenzoate (JAN)
      D01554 Pilsicainide hydrochloride hydrate (JP19)
      D01785 Pirmenol hydrochloride hydrate (JAN)
      D01967 p-Butylaminobenzoyldiethylaminoethyl hydrochloride (USAN)
      D02762 Actisomide (USAN/INN)
      D04521 Indecainide hydrochloride (USAN)
      D05708 Recainam hydrochloride (USAN)
      D05709 Recainam tosylate (USAN)
      D06203 Transcainide (USAN/INN)
      D06517 Pirmenol hydrochloride (USAN)
      D08377 Pilsicainide (INN)
      D08394 Pirmenol (INN)
      D09833 Levosemotiadil fumarate (JAN)
      D11155 Eleclazine (USAN/INN)
      D12616 Bliretrigine (JAN/INN)
    SCN5A [HSA:6331] [KO:K04838]
      D08458 Quinidine (BAN)
      D00642 Quinidine gluconate (USP)
      D00643 Quinidine polygalacturonate
      D02272 Quinidine sulfate (USP)
      D08459 Quinidine phenylethylbarbiturate
      D08421 Procainamide (INN)
      D00477 Procainamide hydrochloride (JP19/USP)
      D00303 Disopyramide (JP19/USAN/INN)
      D00637 Disopyramide phosphate (JAN/USP)
      D01041 Sparteine (INN)
      D02239 Sparteine sulfate (JAN/USAN)
      D00199 Ajmaline (JP19)
      D04774 Lorajmine hydrochloride (USAN)
      D00358 Lidocaine (JP19/USP/INN)
      D02086 Lidocaine hydrochloride (JAN/USP)
      D08127 Lidocaine hydrochloride monohydrate
      D08215 Mexiletine (INN)
      D00639 Mexiletine hydrochloride (JP19/USP)
      D06172 Tocainide (USAN/INN)
      D02088 Tocainide hydrochloride (USP)
      D02969 Aprindine (USAN/INN)
      D01326 Aprindine hydrochloride (JP19/USAN)
      D08435 Propafenone (INN)
      D00640 Propafenone hydrochloride (JP19/USP)
      D07962 Flecainide (INN)
      D00638 Flecainide acetate (JP19/USP)
      D07894 Encainide (INN)
      D03991 Encainide hydrochloride (USAN)
      D02910 Amiodarone (USAN/INN)
      D00636 Amiodarone hydrochloride (JP19/USP)
      D05077 Moricizine (USAN)
      D02087 Moricizine hydrochloride (USP)
      D03492 Cifenline (USAN)
      D01455 Cifenline succinate (USAN)
      D06665 Vernakalant hydrochloride (USAN)
      D00551 Tetracaine (USP/INN)
      D00741 Tetracaine hydrochloride (JP19/USP)
      D00552 Benzocaine (USP/INN)
      D00733 Dibucaine (USP)
      D02220 Dibucaine hydrochloride (JP19/USP)
      D08422 Procaine (INN)
      D00740 Procaine hydrochloride (JP19/USP)
      D01152 Oxethazaine (JP19/USAN)
      D08311 Oxetacaine hydrochloride
      D08407 Pramocaine (INN)
      D00739 Pramoxine hydrochloride (USP)
      D02456 Aminobenzoic acid (USP)
      D02906 Aminobenzoate potassium (USP)
      D02907 Aminobenzoate sodium (USP)
      D08319 Oxybuprocaine (INN)
      D01768 Benoxinate hydrochloride (USP)
      D07678 Chloroprocaine (INN)
      D00732 Chloroprocaine hydrochloride (USP)
      D07552 Bupivacaine (USAN/INN)
      D01450 Bupivacaine hydrochloride (USP)
      D08181 Mepivacaine (INN)
      D00738 Mepivacaine hydrochloride (JP19/USP)
      D00553 Prilocaine (USP/INN)
      D01243 Prilocaine hydrochloride (USP)
      D04095 Etidocaine (USAN/INN)
      D00737 Etidocaine hydrochloride
      D07468 Articaine (INN)
      D02991 Articaine hydrochloride (JAN/USP)
      D08490 Ropivacaine (INN)
      D04048 Ropivacaine hydrochloride (USP)
      D08116 Levobupivacaine (INN)
      D01287 Levobupivacaine hydrochloride (JAN/USAN)
      D00110 Cocaine (USP)
      D02182 Cocaine hydrochloride (JP19/USP)
      D00512 Phenytoin (JP19/USP/INN)
      D02103 Phenytoin sodium (USP)
      D00375 Mephenytoin (USP/INN)
      D07993 Fosphenytoin (INN)
      D02096 Fosphenytoin sodium (USP)
      D07595 Fosphenytoin sodium hydrate (JAN)
      D00252 Carbamazepine (JP19/USP/INN)
      D00533 Oxcarbazepine (JAN/USP/INN)
      D05775 Rufinamide (JAN/USP/INN)
      D09215 Eslicarbazepine (USAN/INN)
      D09612 Eslicarbazepine acetate (USAN)
      D00354 Lamotrigine (JAN/USP/INN)
      D00537 Topiramate (JAN/USP/INN)
      D00538 Zonisamide (JP19/USP/INN)
      D11150 Cenobamate (JAN/USAN/INN)
      D08448 Proxymetacaine (INN)
      D02098 Proparacaine hydrochloride (USP)
      D01519 Ethyl piperidinoacetylaminobenzoate (JAN)
      D01554 Pilsicainide hydrochloride hydrate (JP19)
      D01785 Pirmenol hydrochloride hydrate (JAN)
      D01967 p-Butylaminobenzoyldiethylaminoethyl hydrochloride (USAN)
      D02762 Actisomide (USAN/INN)
      D04521 Indecainide hydrochloride (USAN)
      D05708 Recainam hydrochloride (USAN)
      D05709 Recainam tosylate (USAN)
      D06203 Transcainide (USAN/INN)
      D06517 Pirmenol hydrochloride (USAN)
      D08377 Pilsicainide (INN)
      D08394 Pirmenol (INN)
      D09833 Levosemotiadil fumarate (JAN)
      D11155 Eleclazine (USAN/INN)
      D12616 Bliretrigine (JAN/INN)
    SCN8A [HSA:6334] [KO:K04840]
      D08458 Quinidine (BAN)
      D00642 Quinidine gluconate (USP)
      D00643 Quinidine polygalacturonate
      D02272 Quinidine sulfate (USP)
      D08459 Quinidine phenylethylbarbiturate
      D08421 Procainamide (INN)
      D00477 Procainamide hydrochloride (JP19/USP)
      D00303 Disopyramide (JP19/USAN/INN)
      D00637 Disopyramide phosphate (JAN/USP)
      D01041 Sparteine (INN)
      D02239 Sparteine sulfate (JAN/USAN)
      D00199 Ajmaline (JP19)
      D04774 Lorajmine hydrochloride (USAN)
      D00358 Lidocaine (JP19/USP/INN)
      D02086 Lidocaine hydrochloride (JAN/USP)
      D08127 Lidocaine hydrochloride monohydrate
      D08215 Mexiletine (INN)
      D00639 Mexiletine hydrochloride (JP19/USP)
      D06172 Tocainide (USAN/INN)
      D02088 Tocainide hydrochloride (USP)
      D02969 Aprindine (USAN/INN)
      D01326 Aprindine hydrochloride (JP19/USAN)
      D08435 Propafenone (INN)
      D00640 Propafenone hydrochloride (JP19/USP)
      D07962 Flecainide (INN)
      D00638 Flecainide acetate (JP19/USP)
      D07894 Encainide (INN)
      D03991 Encainide hydrochloride (USAN)
      D02910 Amiodarone (USAN/INN)
      D00636 Amiodarone hydrochloride (JP19/USP)
      D03492 Cifenline (USAN)
      D01455 Cifenline succinate (USAN)
      D00551 Tetracaine (USP/INN)
      D00741 Tetracaine hydrochloride (JP19/USP)
      D00552 Benzocaine (USP/INN)
      D00733 Dibucaine (USP)
      D02220 Dibucaine hydrochloride (JP19/USP)
      D08422 Procaine (INN)
      D00740 Procaine hydrochloride (JP19/USP)
      D01152 Oxethazaine (JP19/USAN)
      D08311 Oxetacaine hydrochloride
      D08407 Pramocaine (INN)
      D00739 Pramoxine hydrochloride (USP)
      D02456 Aminobenzoic acid (USP)
      D02906 Aminobenzoate potassium (USP)
      D02907 Aminobenzoate sodium (USP)
      D08319 Oxybuprocaine (INN)
      D01768 Benoxinate hydrochloride (USP)
      D07678 Chloroprocaine (INN)
      D00732 Chloroprocaine hydrochloride (USP)
      D07552 Bupivacaine (USAN/INN)
      D01450 Bupivacaine hydrochloride (USP)
      D08181 Mepivacaine (INN)
      D00738 Mepivacaine hydrochloride (JP19/USP)
      D00553 Prilocaine (USP/INN)
      D01243 Prilocaine hydrochloride (USP)
      D04095 Etidocaine (USAN/INN)
      D00737 Etidocaine hydrochloride
      D07468 Articaine (INN)
      D02991 Articaine hydrochloride (JAN/USP)
      D08490 Ropivacaine (INN)
      D04048 Ropivacaine hydrochloride (USP)
      D08116 Levobupivacaine (INN)
      D01287 Levobupivacaine hydrochloride (JAN/USAN)
      D00110 Cocaine (USP)
      D02182 Cocaine hydrochloride (JP19/USP)
      D00512 Phenytoin (JP19/USP/INN)
      D02103 Phenytoin sodium (USP)
      D00375 Mephenytoin (USP/INN)
      D07993 Fosphenytoin (INN)
      D02096 Fosphenytoin sodium (USP)
      D07595 Fosphenytoin sodium hydrate (JAN)
      D00252 Carbamazepine (JP19/USP/INN)
      D00533 Oxcarbazepine (JAN/USP/INN)
      D05775 Rufinamide (JAN/USP/INN)
      D09215 Eslicarbazepine (USAN/INN)
      D09612 Eslicarbazepine acetate (USAN)
      D00354 Lamotrigine (JAN/USP/INN)
      D00537 Topiramate (JAN/USP/INN)
      D00538 Zonisamide (JP19/USP/INN)
      D11150 Cenobamate (JAN/USAN/INN)
      D08448 Proxymetacaine (INN)
      D02098 Proparacaine hydrochloride (USP)
      D01519 Ethyl piperidinoacetylaminobenzoate (JAN)
      D01554 Pilsicainide hydrochloride hydrate (JP19)
      D01785 Pirmenol hydrochloride hydrate (JAN)
      D01967 p-Butylaminobenzoyldiethylaminoethyl hydrochloride (USAN)
      D02762 Actisomide (USAN/INN)
      D04521 Indecainide hydrochloride (USAN)
      D05708 Recainam hydrochloride (USAN)
      D05709 Recainam tosylate (USAN)
      D06203 Transcainide (USAN/INN)
      D06517 Pirmenol hydrochloride (USAN)
      D08377 Pilsicainide (INN)
      D08394 Pirmenol (INN)
      D09833 Levosemotiadil fumarate (JAN)
      D11155 Eleclazine (USAN/INN)
      D12616 Bliretrigine (JAN/INN)
      D12896 Zandatrigine (USAN/INN)
    SCN9A [HSA:6335] [KO:K04841]
      D08458 Quinidine (BAN)
      D00642 Quinidine gluconate (USP)
      D00643 Quinidine polygalacturonate
      D02272 Quinidine sulfate (USP)
      D08459 Quinidine phenylethylbarbiturate
      D08421 Procainamide (INN)
      D00477 Procainamide hydrochloride (JP19/USP)
      D00303 Disopyramide (JP19/USAN/INN)
      D00637 Disopyramide phosphate (JAN/USP)
      D01041 Sparteine (INN)
      D02239 Sparteine sulfate (JAN/USAN)
      D00199 Ajmaline (JP19)
      D04774 Lorajmine hydrochloride (USAN)
      D00358 Lidocaine (JP19/USP/INN)
      D02086 Lidocaine hydrochloride (JAN/USP)
      D08127 Lidocaine hydrochloride monohydrate
      D08215 Mexiletine (INN)
      D00639 Mexiletine hydrochloride (JP19/USP)
      D06172 Tocainide (USAN/INN)
      D02088 Tocainide hydrochloride (USP)
      D02969 Aprindine (USAN/INN)
      D01326 Aprindine hydrochloride (JP19/USAN)
      D08435 Propafenone (INN)
      D00640 Propafenone hydrochloride (JP19/USP)
      D07962 Flecainide (INN)
      D00638 Flecainide acetate (JP19/USP)
      D07894 Encainide (INN)
      D03991 Encainide hydrochloride (USAN)
      D02910 Amiodarone (USAN/INN)
      D00636 Amiodarone hydrochloride (JP19/USP)
      D03492 Cifenline (USAN)
      D01455 Cifenline succinate (USAN)
      D00551 Tetracaine (USP/INN)
      D00741 Tetracaine hydrochloride (JP19/USP)
      D00552 Benzocaine (USP/INN)
      D00733 Dibucaine (USP)
      D02220 Dibucaine hydrochloride (JP19/USP)
      D08422 Procaine (INN)
      D00740 Procaine hydrochloride (JP19/USP)
      D01152 Oxethazaine (JP19/USAN)
      D08311 Oxetacaine hydrochloride
      D08407 Pramocaine (INN)
      D00739 Pramoxine hydrochloride (USP)
      D02456 Aminobenzoic acid (USP)
      D02906 Aminobenzoate potassium (USP)
      D02907 Aminobenzoate sodium (USP)
      D08319 Oxybuprocaine (INN)
      D01768 Benoxinate hydrochloride (USP)
      D07678 Chloroprocaine (INN)
      D00732 Chloroprocaine hydrochloride (USP)
      D07552 Bupivacaine (USAN/INN)
      D01450 Bupivacaine hydrochloride (USP)
      D08181 Mepivacaine (INN)
      D00738 Mepivacaine hydrochloride (JP19/USP)
      D00553 Prilocaine (USP/INN)
      D01243 Prilocaine hydrochloride (USP)
      D04095 Etidocaine (USAN/INN)
      D00737 Etidocaine hydrochloride
      D07468 Articaine (INN)
      D02991 Articaine hydrochloride (JAN/USP)
      D08490 Ropivacaine (INN)
      D04048 Ropivacaine hydrochloride (USP)
      D08116 Levobupivacaine (INN)
      D01287 Levobupivacaine hydrochloride (JAN/USAN)
      D00110 Cocaine (USP)
      D02182 Cocaine hydrochloride (JP19/USP)
      D00512 Phenytoin (JP19/USP/INN)
      D02103 Phenytoin sodium (USP)
      D00375 Mephenytoin (USP/INN)
      D07993 Fosphenytoin (INN)
      D02096 Fosphenytoin sodium (USP)
      D07595 Fosphenytoin sodium hydrate (JAN)
      D00252 Carbamazepine (JP19/USP/INN)
      D00533 Oxcarbazepine (JAN/USP/INN)
      D05775 Rufinamide (JAN/USP/INN)
      D09215 Eslicarbazepine (USAN/INN)
      D09612 Eslicarbazepine acetate (USAN)
      D00354 Lamotrigine (JAN/USP/INN)
      D00537 Topiramate (JAN/USP/INN)
      D00538 Zonisamide (JP19/USP/INN)
      D07299 Lacosamide (JAN/USAN/INN)
      D11150 Cenobamate (JAN/USAN/INN)
      D08448 Proxymetacaine (INN)
      D02098 Proparacaine hydrochloride (USP)
      D01519 Ethyl piperidinoacetylaminobenzoate (JAN)
      D01554 Pilsicainide hydrochloride hydrate (JP19)
      D01785 Pirmenol hydrochloride hydrate (JAN)
      D01967 p-Butylaminobenzoyldiethylaminoethyl hydrochloride (USAN)
      D02762 Actisomide (USAN/INN)
      D04521 Indecainide hydrochloride (USAN)
      D05708 Recainam hydrochloride (USAN)
      D05709 Recainam tosylate (USAN)
      D06203 Transcainide (USAN/INN)
      D06517 Pirmenol hydrochloride (USAN)
      D08377 Pilsicainide (INN)
      D08394 Pirmenol (INN)
      D09833 Levosemotiadil fumarate (JAN)
      D11155 Eleclazine (USAN/INN)
      D11156 Funapide (USAN/INN)
      D11179 Vixotrigine (USAN/INN)
      D11180 Vixotrigine hydrochloride (USAN)
      D12616 Bliretrigine (JAN/INN)
    SCN10A [HSA:6336] [KO:K04842]
      D08458 Quinidine (BAN)
      D00642 Quinidine gluconate (USP)
      D00643 Quinidine polygalacturonate
      D02272 Quinidine sulfate (USP)
      D08459 Quinidine phenylethylbarbiturate
      D08421 Procainamide (INN)
      D00477 Procainamide hydrochloride (JP19/USP)
      D00303 Disopyramide (JP19/USAN/INN)
      D00637 Disopyramide phosphate (JAN/USP)
      D01041 Sparteine (INN)
      D02239 Sparteine sulfate (JAN/USAN)
      D00199 Ajmaline (JP19)
      D04774 Lorajmine hydrochloride (USAN)
      D00358 Lidocaine (JP19/USP/INN)
      D02086 Lidocaine hydrochloride (JAN/USP)
      D08127 Lidocaine hydrochloride monohydrate
      D08215 Mexiletine (INN)
      D00639 Mexiletine hydrochloride (JP19/USP)
      D06172 Tocainide (USAN/INN)
      D02088 Tocainide hydrochloride (USP)
      D02969 Aprindine (USAN/INN)
      D01326 Aprindine hydrochloride (JP19/USAN)
      D08435 Propafenone (INN)
      D00640 Propafenone hydrochloride (JP19/USP)
      D07962 Flecainide (INN)
      D00638 Flecainide acetate (JP19/USP)
      D07894 Encainide (INN)
      D03991 Encainide hydrochloride (USAN)
      D02910 Amiodarone (USAN/INN)
      D00636 Amiodarone hydrochloride (JP19/USP)
      D03492 Cifenline (USAN)
      D01455 Cifenline succinate (USAN)
      D00551 Tetracaine (USP/INN)
      D00741 Tetracaine hydrochloride (JP19/USP)
      D00552 Benzocaine (USP/INN)
      D00733 Dibucaine (USP)
      D02220 Dibucaine hydrochloride (JP19/USP)
      D08422 Procaine (INN)
      D00740 Procaine hydrochloride (JP19/USP)
      D01152 Oxethazaine (JP19/USAN)
      D08311 Oxetacaine hydrochloride
      D08407 Pramocaine (INN)
      D00739 Pramoxine hydrochloride (USP)
      D02456 Aminobenzoic acid (USP)
      D02906 Aminobenzoate potassium (USP)
      D02907 Aminobenzoate sodium (USP)
      D08319 Oxybuprocaine (INN)
      D01768 Benoxinate hydrochloride (USP)
      D07678 Chloroprocaine (INN)
      D00732 Chloroprocaine hydrochloride (USP)
      D07552 Bupivacaine (USAN/INN)
      D01450 Bupivacaine hydrochloride (USP)
      D08181 Mepivacaine (INN)
      D00738 Mepivacaine hydrochloride (JP19/USP)
      D00553 Prilocaine (USP/INN)
      D01243 Prilocaine hydrochloride (USP)
      D04095 Etidocaine (USAN/INN)
      D00737 Etidocaine hydrochloride
      D07468 Articaine (INN)

This hierarchy is Target-based Classification of Drugs.
KEGG BRITE hierarchy br08310
